PreQ1 regulon
Mannheimia succiniciproducens MBEL55E, RegPrecise 3

Biological process: Queuosine biosynthesis
Effector: Pre-queuosine1
Regulator family: RF00522
Regulog: PreQ1 - Pasteurellales
Regulator type: RNA regulatory element
Size: 3 genes in 1 operons
Method: comparative genomics reconstruction; positions are relative to the first gene's start codon

Regulated operons:
Operon queC-queD-queE
  Element: AATTCGTGGTTCGAA... at 41 (score 55)
  queC (MS1855): Queuosine Biosynthesis QueC ATPase
  queD (MS1856): Queuosine biosynthesis QueD, PTPS-I
  queE (MS1857): Queuosine Biosynthesis QueE Radical SAM
